Candidate Homo sapiens genes, from OCR of the figure and alias matching: PIK3R6, PIK3R2, MET, AKT3, PIK3R4, AKT2, AKT1, PIK3R1, PIK3R3, PIK3R5, PIK3CA, PIK3CG, PIK3CD, PIK3CB

Caption: Mechanisms by which HER3 contributes to resistance to EGFR-targeted therapy. (a) The oncogenic receptor tyrosine kinase MET could phosphorylate HER3, leading to activation of the PI3 K/Akt pathway independent of EGFR kinase activity []. (b) Lengthy exposure of cancer cells to TKIs can lead to Akt downregulation which consequently increases HER3 translocation from the cytoplasm to the membrane through a feedback regulation. The phosphorylation of HER3 recruits PI3 K and further activates the PI3 K/Akt pathway which plays an important role in resistance to EGFR-targeted therapy [].
Paper: Advances in Targeting HER3 as an Anticancer Therapy. Ning Jiang, et al. Chemother Res Pract. 2012;2012:817304. PMC3502787, Figure 2
Pathway figure: Mechanisms by which HER3 contributes to resistance to EGFR-targeted therapy
